# CCR7
Organism: Homo sapiens
Identifier: P32248
Protein name: C-C chemokine receptor type 7

Regulation collected from pathway and interaction resources:
- CCL19 (C-C motif chemokine 19) activates CCR7 [CellCall, CellChatDB, CellPhoneDB, CellTalkDB, DIP, DLRP, Fantom5, Guide2Pharma, HPMR, HPRD, ICELLNET, InnateDB, KEGG, Kirouac2010, Ramilowski2015, SIGNOR, STRING, Wang, connectomeDB2020, iTALK, scConnect; PMID 11342595, 9153236, 9507024, 24218476, 10512740, 16904643, 22633458, 15546958, 10699158, 19497875]
- CCL21 (C-C motif chemokine 21) activates CCR7 [CellCall, CellChatDB, CellPhoneDB, CellTalkDB, DIP, DLRP, Fantom5, Guide2Pharma, HINT, HPMR, HPRD, ICELLNET, InnateDB, KEGG, Kirouac2010, Ramilowski2015, SIGNOR, SPIKE, STRING, Wang, connectomeDB2020, iTALK, scConnect; PMID 11970971, 9507024, 9585422, 10699158, 10488147, 22633458, 22221265, 16713569]
- SRC (Proto-oncogene tyrosine-protein kinase Src) acts on CCR7 [PhosphoSite, Sparser, iPTMnet; PMID 26789922, 31644919, 33841445]
- ADRB2 (Beta-2 adrenergic receptor) acts on CCR7 [Cellinker; PMID 29637711]
- CCL22 (C-C motif chemokine 22) activates CCR7 [InnateDB, Wang; PMID 15546958]
- CXCR4 (C-X-C chemokine receptor type 4) acts on CCR7 [Cellinker; PMID 29637711]
- Signalling regulators without a cited paper, each activates CCR7: CCL1, CCL11, CCL13, CCL14, CCL15, CCL16, CCL17, CCL18, CCL2, CCL20, CCL23, CCL24, CCL25, CCL26, CCL27, CCL28, CCL3, CCL3L1, CCL4, CCL4L1, CCL5, CCL7, CCL8, CX3CL1, CXCL1, CXCL10, CXCL11, CXCL12, CXCL13, CXCL14, CXCL16, CXCL2, CXCL3, CXCL5, CXCL6, CXCL8, CXCL9, GRK1, GRK2, GRK3, GRK4, GRK5, GRK6, GRK7, PF4, PF4V1, PPBP, PTGS2, TNFRSF8, XCL1, XCL2 [Wang]
- Signalling regulators without a cited paper, each inhibits CCR7: IL6 [Wang]
- NFKB1 complex induces transcription of CCR7 [ExTRI, TRRUST; PMID 11830455, 15247147, 19049961, 19164127, 22158872]
- NFKB1+NFKB2 complex induces transcription of CCR7 [ExTRI, TRRUST; PMID 11830455, 15247147, 19049961, 19164127, 22158872]
- NFKB1+REL complex induces transcription of CCR7 [ExTRI, TRRUST; PMID 11830455, 15247147, 19049961, 19164127, 22158872]
- NFKB1+RELA complex induces transcription of CCR7 [ExTRI, TRRUST; PMID 11830455, 15247147, 19049961, 19164127, 22158872]
- NFKB1+RELB complex induces transcription of CCR7 [ExTRI, TRRUST; PMID 11830455, 15247147, 19049961, 19164127, 22158872]
- NFKB2 complex induces transcription of CCR7 [ExTRI, TRRUST; PMID 11830455, 15247147, 19049961, 19164127, 22158872]
- NFKB2+REL complex induces transcription of CCR7 [ExTRI, TRRUST; PMID 11830455, 15247147, 19049961, 19164127, 22158872]
- NFKB2+RELA complex induces transcription of CCR7 [ExTRI, TRRUST; PMID 11830455, 15247147, 19049961, 19164127, 22158872]
- NFKB2+RELB complex induces transcription of CCR7 [ExTRI, TRRUST; PMID 11830455, 15247147, 19049961, 19164127, 22158872]
- REL complex induces transcription of CCR7 [ExTRI, TRRUST; PMID 11830455, 15247147, 19049961, 19164127, 22158872]
- RELA complex induces transcription of CCR7 [ExTRI, TRRUST; PMID 11830455, 15247147, 19049961, 19164127, 22158872]
- RELA+RELB complex induces transcription of CCR7 [ExTRI, TRRUST; PMID 11830455, 15247147, 19049961, 19164127, 22158872]
- RELB complex induces transcription of CCR7 [ExTRI, TRRUST; PMID 11830455, 15247147, 19049961, 19164127, 22158872]
- REL+RELA complex induces transcription of CCR7 [ExTRI, TRRUST; PMID 11830455, 15247147, 19049961, 19164127, 22158872]
- REL+RELB complex induces transcription of CCR7 [ExTRI, TRRUST; PMID 11830455, 15247147, 19049961, 19164127, 22158872]
- NFKB1 (Nuclear factor NF-kappa-B p105 subunit) induces transcription of CCR7 [ENCODE-distal, ReMap, RegNetwork, TRED, TRRUST, DoRothEA confidence A; PMID 11830455, 19164127, 22158872]
- RELA (Transcription factor p65) induces transcription of CCR7 [TRRUST, DoRothEA confidence D; PMID 11830455, 19164127, 22158872]
- EPAS1 (Endothelial PAS domain-containing protein 1) induces transcription of CCR7 [GEREDB, TRRUST, DoRothEA confidence D; PMID 19305150, 20738921]
- HIF1A (Hypoxia-inducible factor 1-alpha) induces transcription of CCR7 [ExTRI, TRRUST, DoRothEA confidence D; PMID 17178876, 19305150]
- AR (Androgen receptor) regulates transcription of CCR7 [HTRIdb; PMID 20610535]
- FOXP3 (Forkhead box protein P3) regulates transcription of CCR7 [HTRIdb; PMID 20554955]
- KLF2 (Krueppel-like factor 2) induces transcription of CCR7 [TRRUST, DoRothEA confidence D; PMID 20146713]
- RUNX3 (Runt-related transcription factor 3) represses transcription of CCR7 [ExTRI, GEREDB, NTNU.Curated; PMID 16027362]
- SPI1 (Transcription factor PU.1) induces transcription of CCR7 [ARACNe-GTEx, GOA, PAZAR, DoRothEA confidence D; PMID 31314592]
- TRERF1 (Transcriptional-regulating factor 1) induces transcription of CCR7 [TRRUST, DoRothEA confidence D; PMID 17006331]
- hsa-let-7a targets the mRNA of CCR7 [miRTarBase; PMID 22251626]
- hsa-let-7e-5p targets the mRNA of CCR7 [miRTarBase; PMID 33630421]
- hsa-miR-199a-5p targets the mRNA of CCR7 [miRTarBase; PMID 27814720]
- hsa-miR-21 targets the mRNA of CCR7 [miRTarBase; PMID 31813289]
- Phosphorylation at Tyr155 by SRC [PhosphoSite, Sparser; PMID 33841445]

Intercellular roles and location: adhesion, cell adhesion, cell surface, extracellular, intracellular, plasma membrane, plasma membrane transmembrane, receptor, transmembrane